Organisms with evidence: Arabidopsis thaliana, Spinacia oleracea
Source: MetaCyc

Reaction steps:
1. a [glycerolipid]-palmitate + oxygen + 2 reduced ferredoxin [iron-sulfur] cluster + 2 H+ => a [glycerolipid]-(7Z)-hexadecenoate + 2 H2O + 2 oxidized ferredoxin [iron-sulfur] cluster (EC 1.14.19.42)
   enzyme: palmitoyl-lipid 7-desaturase [Arabidopsis thaliana], encoded by ADS3 (At3g15850)
2. a [glycerolipid]-(7Z)-hexadecenoate + 2 reduced ferredoxin [iron-sulfur] cluster + oxygen + 2 H+ => a [glycerolipid]-(7Z,10Z)-hexadecadienoate + 2 oxidized ferredoxin [iron-sulfur] cluster + 2 H2O (EC 1.14.19.23)
   enzyme: (7Z)-hexadecenoyl-lipid 7-desaturase [Spinacia oleracea], encoded by FAD6 (P48629); located in plastid membrane
3. a [glycerolipid]-(7Z,10Z)-hexadecadienoate + oxygen + 2 reduced ferredoxin [iron-sulfur] cluster + 2 H+ => a [glycerolipid]-(7Z,10Z,13Z)-hexadecatrienoate + 2 H2O + 2 oxidized ferredoxin [iron-sulfur] cluster (EC 1.14.19.35)
   enzyme: (7Z,10Z)-hexadecadienoyl-lipid 13-desaturase [Arabidopsis thaliana], encoded by FAD7 (At3g11170), FAD8 (At5g05580)

Genes (4): ADS3, FAD6, FAD7, FAD8

The pathway described above is: (7Z,10Z,13Z)-hexadecatrienoate biosynthesis

Identifier: PWY-7590
Pathway class: Polyunsaturated Fatty Acid Biosynthesis
Expected taxonomic range: Viridiplantae
